Curated chemical-gene interactions, Comparative Toxicogenomics Database
Organism: Homo sapiens

Interactions in context:
- [pifithrin co-treated with the compound] results in increased cleavage of and results in increased activity of CASP3 protein (PMID 18516295)

Compound: thiocholchicine (MeSH C014856)
